Pathway figure: The functions of OMT on inhibiting NP cells inflammation
Paper: Oxymatrine suppresses IL-1β-induced degradation of the nucleus pulposus cell and extracellular matrix through the TLR4/NF-κB signaling pathway. Kang Wei, et al. Exp Biol Med (Maywood). 2020 Mar;245(6):532-541. PMC7158602, F7
Text mining of the figure suggests these Homo sapiens genes: HMGB1, IL16, TLR4, TOLLIP, TRAF6, MYD88

Caption: Mechanism of the functions of OMT on inhibiting NP cells inflammation. (A color version of this figure is available in the online journal.)HMGB1: high mobility group box1; MMP: matrix metalloproteinase; NF-κB: nuclear factor kappa B; NF-κB: nuclear factor kappa B.
